Gene list: PHOSPHOLIPASES
Species: Arabidopsis thaliana
Database: PlantGSEA
Description: phospholipases
Collection: other

Genes (40):
PLDGAMMA1 AT2G30550 PLC2 PLDALPHA1 NPC1 PLDDELTA PLA-I{beta]2 PLDBETA2 AT4G19860 DAD1 AT2G40116 AT1G51440 PLA2-BETA PLC1 PLA2-ALPHA PLDP2 PLA2-GAMMA PLP1 PLDGAMMA3 PLC8 PLDEPSILON DGL PLDALPHA3 PLDGAMMA2 PLC4
PLDALPHA2 NPC5 NPC4 PLA-I{gamma}1 NPC2 PLC9 AT2G31690 PLC5 AT1G61850 PLA2-DELTA PLDBETA1 LCAT3 PLDP1 NPC6 AT3G55940
